m(6)A methyltransferase complex
Homo sapiens, CORUM

Mammalian mRNA methylation N6-methyladenosine (m6A) sculpts the transcriptome in order to affect mRNA processing and metabolism, and represents a mechanism to regulate gene expression analogous to epigenetic DNA and histone methylations.

Functions: RNA N6-methyladenosine methyltransferase complex
Cell line: HeLa cells
Purification: anti tag coimmunoprecipitation
Reference: PMID 29507755

Subunits (6):
- VIRMA (vir like m6A methyltransferase associated): Protein virilizer homolog
- METTL3 (methyltransferase 3, N6-adenosine-methyltransferase complex catalytic subunit): N(6)-adenosine-methyltransferase catalytic subunit METTL3
- WTAP (WT1 associated protein): Pre-mRNA-splicing regulator WTAP
- CBLL1 (Cbl proto-oncogene like 1): E3 ubiquitin-protein ligase Hakai
- ZC3H13 (zinc finger CCCH-type containing 13): Zinc finger CCCH domain-containing protein 13
- METTL14 (methyltransferase 14, N6-adenosine-methyltransferase non-catalytic subunit): N(6)-adenosine-methyltransferase non-catalytic subunit METTL14
